Organism: Brassica napus (Rape)

Member: Acyl-lipid omega-3 desaturase (cytochrome b5), endoplasmic reticulum, gene FAD3, UniProt P48624, EC 1.14.19.25
  a (9Z,12Z)-octadecadienoyl-containing glycerolipid + 2 Fe(II)-[cytochrome b5] + O2 + 2 H(+) = (9Z,12Z,15Z)-octadecatrienoyl-containing glycerolipid + 2 Fe(III)-[cytochrome b5] + 2 H2O [RHEA:46404] PMID:1455229
  Location: Endoplasmic reticulum membrane; Multi-pass membrane protein
  Function: ER (microsomal) omega-3 fatty acid desaturase introduces the third double bond in the biosynthesis of 18:3 fatty acids, important constituents of plant membranes. It is thought to use cytochrome b5 as an electron donor and to act on fatty acids esterified to phosphatidylcholine and, possibly, other phospholipids.
  Evidence for the pathway: experimental (PMID:1455229)
Member: Omega-3 fatty acid desaturase, chloroplastic, gene FAD7, UniProt P48618, EC 1.14.19.-
  Location: Plastid, chloroplast membrane; Peripheral membrane protein
  Function: Chloroplast omega-3 fatty acid desaturase introduces the third double bond in the biosynthesis of 16:3 and 18:3 fatty acids, important constituents of plant membranes. It is thought to use ferredoxin as an electron donor and to act on fatty acids esterified to galactolipids, sulfolipids and phosphatidylglycerol.
Member: Omega-6 fatty acid desaturase, chloroplastic, UniProt P48627, EC 1.14.19.23
  a (9Z)-octadecenoyl-containing glycerolipid + 2 reduced [2Fe-2S]-[ferredoxin] + O2 + 2 H(+) = a (9Z,12Z)-octadecadienoyl-containing glycerolipid + 2 oxidized [2Fe-2S]-[ferredoxin] + 2 H2O [RHEA:46376] PMID:8066133
  Location: Plastid, chloroplast membrane; Peripheral membrane protein
  Function: Chloroplast omega-6 fatty acid desaturase introduces the second double bond in the biosynthesis of 16:3 and 18:3 fatty acids, important constituents of plant membranes. It is thought to use ferredoxin as an electron donor and to act on fatty acids esterified to galactolipids, sulfolipids and phosphatidylglycerol.

Pathway: polyunsaturated fatty acid biosynthesis (lipid metabolism) in Brassica napus (Rape).
